EC 1.11.1.1, NADH peroxidase (SABIO-RK enzyme)
Other names: NADH:hydrogen-peroxide oxidoreductase; DPNH peroxidase; NAD peroxidase; diphosphopyridine nucleotide peroxidase; NADH-peroxidase; nicotinamide adenine dinucleotide peroxidase; NADH2 peroxidase
Class: Oxidoreductases > Acting on a peroxide as acceptor (peroxidases) > Peroxidase

Reactions measured:
- NADH + H+ + H2O2 <-> NAD+ + 2 H2O
- NADH + 2 Hexacyanoferrate(III) <-> NAD+ + H+ + 2 Hexacyanoferrate(II)
- NADH + H+ + 1,4-Benzoquinone <-> NAD+ + Hydroquinone
- NADH + Methyl-1,4-benzoquinone <-> NAD+ + Methylhydroquinone
- NADH + H+ + 9,10-Phenanthroquinone <-> NAD+ + Phenanthrene-9,10-diol
- H+ + NADPH + H2O2 <-> 2 H2O + NADP+
- H+ + H2O2 + beta-NGDH <-> 2 H2O + beta-NGD+
- H+ + H2O2 + thio-NADH <-> 2 H2O + thio-NAD+
- H+ + H2O2 + 3-Pyridinealdehyde-NADH <-> 2 H2O + 3-Pyridinealdehyde-NAD+
- H+ + H2O2 + beta-3-Acetyl-deamino-NADH <-> 2 H2O + beta-3-Acetyl-deamino-NAD+
- H+ + H2O2 + beta-3-Pyridinealdehyde-deamino-NADH <-> 2 H2O + beta-3-Pyridinealdehyde-deamino-NAD+
- H+ + H2O2 + alpha-NADH <-> 2 H2O + alpha-NAD+
- H+ + H2O2 + Cyclic-NADPH <-> 2 H2O + Cyclic-NADP+
- H+ + H2O2 + Deamino-NADH <-> 2 H2O + Deamino-NAD+
- H+ + H2O2 + Reduced 3-acetylpyridine-adenine dinucleotide <-> 2 H2O + 3-Acetylpyridine-adenine dinucleotide
- NADH + H+ + Adriamycin <-> Unknown + NAD+
- NADH + H+ + Duroquinone <-> NAD+ + Tetramethyl-hydroquinone
- NADH + H+ + Menadione <-> NAD+ + 2-Methyl-hydronaphthoquinone
- NADH + H+ + 2-Methyl-5-hydroxy-1,4-naphthoquinone <-> NAD+ + 2-Methyl-5-hydroxy-hydronaphthoquinone
- NADH + H+ + Naphthazarin <-> NAD+ + 5,8-Dihydroxy-hydronaphthoquinone
- NADH + H+ + 5-Hydroxy-1,4-naphthoquinone <-> NAD+ + 1,4,5-Naphthalenetriol
- NADH + H+ + 2,5-Dimethyl-1,4-benzoquinone <-> NAD+ + 2,5-Dimethylhydroquinone
- NADH + H+ + 2,3-Dichloro-1,4-naphthoquinone <-> NAD+ + 2,3-Dichloro-hydronaphthoquinone
- NADH + H+ + 1,4-Naphthoquinone <-> NAD+ + Hydronaphthoquinone
- NADH + H+ + PQQ <-> NAD+ + PQQH
- NADH + H+ + 2-Hydroxy-1,4-naphthoquinone <-> NAD+ + 2-Hydroxy-hydronaphthoquinone
- NADH + H+ + 9,10-Antraquinone-2-sulfonate <-> NAD+ + 9,10-Anthracenediol-2-sulfonate